TMEM263 (chromosome 12 open reading frame 23)
Signalling relations curated in SPIKE. Organism: Homo sapiens.

Interacts with: CSH1 (Y2H) [PMID 17145710]